# Ribonucleoside-diphosphate reductase small chain 2 (RNR4, YGR180C, UniProt P49723); also called Ribonucleotide reductase R2 subunit 2, Ribonucleotide reductase small subunit 2

Organism: Saccharomyces cerevisiae S288C
EC: 1.17.4.1
Location: Nucleus.
General function: Involved in oxidoreductase activity
Specific function: Provides the precursors necessary for DNA synthesis. Catalyzes the biosynthesis of deoxyribonucleotides from the corresponding ribonucleotides. RNR4 is required for proper folding of RNR2 and assembly with the large subunits

## Pathways
Glutathione metabolism (PW002395); Pyrimidine metabolism (PW002469); Glutathione metabolism (ec00480); Purine metabolism (ec00230); Pyrimidine metabolism (ec00240)

## Reactions
Uridine 5'-diphosphate + a reduced NrdH glutaredoxin-like protein => water + an oxidized NrdH glutaredoxin-like protein + dUDP

## Metabolites
Guanosine diphosphate; Uridine 5'-diphosphate; dUDP; water

## Gene Ontology
Function: ion binding; cation binding; metal ion binding; transition metal ion binding; oxidoreductase activity; catalytic activity; oxidoreductase activity, acting on CH or CH2 groups; oxidoreductase activity, acting on CH or CH2 groups, disulfide as acceptor; ribonucleoside-diphosphate reductase activity; binding
Process: oxidation reduction; nucleoside diphosphate metabolic process; metabolic process; nitrogen compound metabolic process; cellular nitrogen compound metabolic process; deoxyribonucleoside diphosphate metabolic process; nucleobase, nucleoside, nucleotide and nucleic acid metabolic process; nucleobase, nucleoside and nucleotide metabolic process; nucleoside phosphate metabolic process; nucleotide metabolic process

## References
PMID 9315671, PMID 9169869, PMID 17322287, PMID 10535923, PMID 10716984, PMID 14562106, PMID 12732713, PMID 15665377, PMID 17287358, PMID 17563356, PMID 18851834, PMID 18407956, PMID 11526233, PMID 15196016